forkhead box protein O1
KEGG ortholog K07201
Symbol: FOXO1

Pathways:
- FoxO signaling pathway (map04068)
- AMPK signaling pathway (map04152)
- Longevity regulating pathway (map04211)
- Longevity regulating pathway - multiple species (map04213)
- Cellular senescence (map04218)
- IgSF CAM signaling (map04517)
- Insulin signaling pathway (map04910)
- Thyroid hormone signaling pathway (map04919)
- Glucagon signaling pathway (map04922)
- Insulin resistance (map04931)
- AGE-RAGE signaling pathway in diabetic complications (map04933)
- Alcoholic liver disease (map04936)
- Shigellosis (map05131)
- Human papillomavirus infection (map05165)
- Pathways in cancer (map05200)
- Transcriptional misregulation in cancer (map05202)
- Prostate cancer (map05215)

Diseases:
- Rhabdomyosarcoma (H00037)
- Diffuse large B-cell lymphoma, not otherwise specified (H02434)

Functional classification:
- KEGG Orthology (KO) > Brite Hierarchies > Protein families: genetic information processing > Transcription factors
- Transcription factors > Eukaryotic type > Helix-turn-helix > Fork head/winged helix other regulators

Genes in model organisms:
- Homo sapiens (human): FOXO1
- Mus musculus (house mouse): Foxo1
- Rattus norvegicus (rat): Foxo1
- Danio rerio (zebrafish): foxo1b, foxo1a

References:
- Bois PR et al. FOXO1a acts as a selective tumor suppressor in alveolar rhabdomyosarcoma. J Cell Biol 170:903-12 (2005) doi:10.1083/jcb.200501040
- Zhang X et al. Phosphorylation of serine 256 suppresses transactivation by FKHR (FOXO1) by multiple mechanisms. Direct and indirect effects on nuclear/cytoplasmic shuttling and DNA binding. J Biol Chem 277:45276-84 (2002) doi:10.1074/jbc.M208063200
- Anderson MJ et al. Cloning and characterization of three human forkhead genes that comprise an FKHR-like gene subfamily. Genomics 47:187-99 (1998) PMID:9479491
